microtubule-associated tumor suppressor 2
KEGG ortholog K28608
Symbol: MTUS2

Genes in model organisms:
Homo sapiens (human): MTUS2
Rattus norvegicus (rat): Mtus2
